Organism: Pseudomonas aeruginosa PAO1
Source: PAMDB

Proteins:
4-aminobutyrate aminotransferase (gabT, PA0266); Gamma-glutamyl-gamma-aminobutyraldehyde dehydrogenase (puuC, PA5312)

Metabolites:
Water; NADH; Hydrogen ion; NAD+; 4-aminobutanal; putrescine; gamma-Aminobutyric acid; alpha-Ketoglutarate; L-glutamate

Pathway: putrescine degradation I (PUTDEG-PWY)